# bsmA

Organism: Escherichia coli K-12 MG1655
Source: RegulonDB 14.5
Location: 4416441-4416770, reverse strand
Promoter sequences: the transcription start is the capital letter

Genes in order:
1. bsmA (b4189): DUF1471 domain-containing putative lipoprotein BsmA

Transcription units:
- bsmA, from promoter bsmAp (sigma38), start -99 from bsmA, sequence atgacatgaagaaatccttagcacaagtttctgctggcggtattagttcataatgttgagAtgtgggttacgctttcgtca. Weak evidence, PMID 21398637.
